hsa-miR-577
Organism: Homo sapiens
Identifier: MIMAT0003242

Regulation collected from pathway and interaction resources:
- SOX2 (Transcription factor SOX-2) induces transcription of hsa-miR-577 [TransmiR; PMID 25156079]